MIBiG BGC0002926: 2-Aminotetracosane-1,3-diol, 2-Aminohexacosane-1,3-diol, 2-Aminodocosane-1,3-diol, phosphoglycerol sphingolipid 6 and 2 more

Organism: Pseudomonas fluorescens strain MYb115 (NCBI taxon 294)
Biosynthetic class: PKS, Type I
Locus: CP078138.1, positions 4459101-4467984. Evidence linking the locus to the compound: Knock-out studies [doi:10.1101/2024.02.06.579051]; Correlation of genomic and metabolomic data [doi:10.1101/2024.02.06.579051]
Annotation: completeness complete, quality high, entry pending.

Compounds
- 2-Aminotetracosane-1,3-diol: also called SPB 24:0;2O, 2-aminotetracosane-1,3-diol; C24H51NO2, 385.3920 Da; class Fatty acid derivate; SMILES CCCCCCCCCCCCCCCCCCCCCC(C(CO)N)O; structure evidence: MS/MS [doi:10.1101/2024.02.06.579051]; database ids chebi:228680
- 2-Aminohexacosane-1,3-diol: also called SPB 26:0;2O, CHEBI:228672, 2-aminohexacosane-1,3-diol; C26H55NO2, 413.7000 Da; class Fatty acid derivate; SMILES CCCCCCCCCCCCCCCCCCCCCCCC(C(CO)N)O; structure evidence: MS/MS [doi:10.1101/2024.02.06.579051]; database ids chebi:228672
- 2-Aminodocosane-1,3-diol: also called SPB 22:0;2O; C22H47NO2, 357.3607 Da; class Fatty acid derivate; SMILES CCCCCCCCCCCCCCCCCCCC(C(CO)N)O; structure evidence: MS/MS [doi:10.1101/2024.02.06.579051]
- phosphoglycerol sphingolipid 6: C31H66NO7P; class Fatty acid derivate; SMILES CCCCCCCCCCCCCCCCCCCCCCCC(O)C(N)COP(OCC(O)CO)(O)=O; structure evidence: MS/MS [doi:10.1101/2024.02.06.579051]
- phosphoglycerol sphingolipid 5: C27H58NO7P, 539.4000 Da; class Fatty acid derivate; SMILES NC(C(CCCCCCCCCCCCCCCCCCCCC)O)COP(OCC(O)CO)(O)=O; structure evidence: MS/MS [doi:10.1101/2024.02.06.579051]
- phosphoglycerol sphingolipid 4: C29H62NO7P, 567.7900 Da; class Fatty acid derivate; SMILES NC(C(CCCCCCCCCCCCCCCCCCCCCCC)O)COP(OCC(O)CO)(O)=O; structure evidence: MS/MS [doi:10.1101/2024.02.06.579051]

Genes, in cluster order
- KW062_19800 (QXN48521.1): aminotransferase class I/II-fold pyridoxal phosphate-dependent enzyme. predicted role: biosynthetic, additional; domain order Aminotran_1_2
- KW062_19805 (QXN48522.1): type I polyketide synthase. predicted role: biosynthetic; domain order PKS_KS(Hybrid-KS) - PKS_AT - PKS_DH - PKS_ER - PKS_KR - PKS_PP

References: doi:10.1101/2024.02.06.579051